An integrated transcriptomic and metabolomic approach to investigate the heterogeneous Candida albicans biofilm phenotype
An integrated transcriptomic and metabolomic approach to investigate the heterogeneous Candida albicans biofilm phenotype. Christopher Delaney, et al. Biofilm. 2023 Dec;5:100112. PMC10034394, F8

Differential expression of genes associated with key metabolic pathways. Differential expression of C. albicans transcripts in FCS vs Serum was performed between LBF and HBF at 4h and 24h. Those genes that were differentially expressed and that also belonged to a metabolic pathway. These pathways were determined to be significant by PAPi analysis based upon differences in activity score between our sample groups according to FDR corrected ANOVA. Pathways filtered first on significance within the PAPi analysis then pathways with significantly DE genes from at least one condition are displayed. This left genes involved in pathways that had a log2 fold change RPMI compared to serum for each strain at both 4 and 24h are represented within the heatmaps within each pathway shown.
